Complex: Anamorsin-NDOR1 complex
Organism: Homo sapiens
Complex Portal accession: CPX-26562
Also called: CIAPIN1-NR1 complex; CIAPIN1-NDOR1 complex
Assembly: Heterodimer

Iron-sulfur (Fe-S) complex required for the maturation of extramitochondrial Fe-S proteins. Protein complex that supplies reducing equivalents to the early steps of the cytosolic Fe-S assembly (CIA) pathway and also functions in ribonucleotide reductase cluster assembly, potentially also supplying reducing equivalents to the di-iron cluster. Electrons from NADPH are transferred via FAD and FMN, the two flavin cofactors in NDOR1, to the Fe-S cluster(s) in CIAPIN1, which subsequently deliver the electrons to proteins in the CIA pathway.

Gene Ontology: cytosol (GO:0005829); cellular response to oxidative stress (GO:0034599); iron-sulfur cluster assembly (GO:0016226); electron transfer activity (GO:0009055); cytosolic [4Fe-4S] assembly targeting complex (GO:0097361)

Components:
- Fe2S2 iron-sulfur cluster (CHEBI:49601)
- tetra-mu3-sulfido-tetrairon (CHEBI:49883)
- FAD(3-) (CHEBI:57692)
- FMN(3-) (CHEBI:58210)
- CIAPIN1 (Anamorsin, UniProt Q6FI81), 1 copy
- NDOR1 (NADPH-dependent diflavin oxidoreductase 1, UniProt Q9UHB4), 1 copy

Rhea reactions: RHEA:67716
Reactome: R-HSA-2564805, R-HSA-2564804
Evidence: physical interaction evidence used in manual assertion (ECO:0000353); intact:EBI-27033161
References: PMID 27519415